PDXDC1 (Homo sapiens): relations recorded in Comparative Toxicogenomics Database
Pathway Commons computed the links between genes from records about chemicals. Many just mean that two genes share a chemical or a treatment in the cited papers.

PDXDC1 is affected by 17beta-hydroxy-17-methylestra-4,9,11-trien-3-one [PMID 17152098]; 4,4'-sulfonyldiphenol [PMID 34186270]; Aflatoxin B2 alpha [PMID 30157460]; Arsenic Trioxide [PMID 22521957]; Delta(9)-tetrahydrocannabinol [PMID 29691375]; Resveratrol [PMID 23557933]; acrolein [PMID 32699268]; aflatoxin B1 [PMID 27153756, 30157460]; all-trans-retinoic acid [PMID 33167477]; alpha-pinene [PMID 32699268]; avobenzone [PMID 31016361]; benzo[a]pyrene [PMID 27901495, 30157460, 32234424]; benzo[e]pyrene [PMID 30157460]; bisphenol A [PMID 25181051, 30903817]; caffeine [PMID 35688186]; copper(II) sulfate [PMID 19549813]; coumarin [PMID 35688186]; cyclosporin A [PMID 25562108]; doxorubicin [PMID 29803840]; ivermectin [PMID 32959892]; menadione [PMID 20044591]; methapyrilene [PMID 30157460]; ozone [PMID 32699268]; paracetamol [PMID 21420995]; sodium arsenite [PMID 29319823, 30528433, 33939924].
PDXDC1 is affected by valproic acid [PMID 25979313, 29154799]; volatile organic compound [PMID 32699268].
PDXDC1 is in a complex with CAPRIN1.